Reaction: GDP + coenzyme gamma-F420-2 + phosphate = GTP + coenzyme F420-1 + L-glutamate
Mass and charge balanced.
Compounds:
- GDP (MNXM1103285; chebi:58189), C10H12N5O11P2, charge -3, SMILES NC1=NC2=C(N=CN2[C@@H]2O[C@H](COP(=O)([O-])OP(=O)([O-])[O-])[C@@H](O)[C@H]2O)C(=O)N1
- coenzyme gamma-F420-2 (MNXM1364225; chebi:16848), C29H36N5O18P, charge 0, SMILES C[C@H](OP(=O)(O)OC[C@@H](O)[C@@H](O)[C@@H](O)CN1C2=CC(O)=CC=C2C=C2C(=O)NC(=O)N=C21)C(=O)N[C@@H](CCC(=O)N[C@@H](CCC(=O)O)C(=O)O)C(=O)O
- phosphate (MNXM9; chebi:43474), HO4P, charge -2, SMILES [H]OP(=O)([O-])[O-]
- GTP (MNXM1103553; chebi:37565), C10H12N5O14P3, charge -4, SMILES NC1=NC2=C(N=CN2[C@@H]2O[C@H](COP(=O)([O-])OP(=O)([O-])OP(=O)([O-])[O-])[C@@H](O)[C@H]2O)C(=O)N1
- coenzyme F420-1 (MNXM1364196; chebi:59536), C24H29N4O15P, charge 0, SMILES C[C@H](OP(=O)(O)OC[C@@H](O)[C@@H](O)[C@@H](O)CN1C2=CC(O)=CC=C2C=C2C(=O)NC(=O)N=C21)C(=O)N[C@@H](CCC(=O)O)C(=O)O
- L-glutamate (MNXM741173; chebi:29985), C5H8NO4, charge -1, SMILES [NH3+][C@@H](CCC(=O)[O-])C(=O)[O-]

The same reaction in each source database:
- KEGG: Coenzyme F420-1 + GTP + L-Glutamate <=> Coenzyme F420 + GDP + Orthophosphate
- SABIO-RK: L-Glutamate + GTP + Coenzyme F420-1 = Phosphate + GDP + Coenzyme gamma-F420-2
- ModelSEED: L-Glutamate + GTP + Coenzyme F420-1 = Phosphate + GDP + H+ + Coenzyme F420
- ModelSEED: L-Glutamate + GTP + coenzyme gamma-F420-1 = Phosphate + GDP + H+ + coenzyme F420-2

Names: L-glutamate:coenzyme F420-1 ligase (GDP-forming); R09400; CofE-AF; CofE; F420:gamma-glutamyl ligase; MJ0768; RXN-8081.c; coenzyme F420-1:gamma-L-glutamate ligase
EC numbers: 6.3.2.34 (coenzyme F420-1:gamma-L-glutamate ligase)
Source identifiers: KEGG R09400, SABIO-RK 13474, ModelSEED rxn16237, ModelSEED rxn24598
MetaNetX MNXR198802
